Organism: Mus musculus
Source: TRRUST v2
Content: regulatory links found by sentence-based text mining and checked by hand

Activated targets (15):
- Il1rn (interleukin 1 receptor antagonist): PMID 21454555
- Cd47 (CD47 antigen (Rh-related antigen, integrin-associated signal transducer)): PMID 14747477
- Cox17 (cytochrome c oxidase assembly protein 17, copper chaperone): PMID 11997103
- Mt1 (metallothionein 1): PMID 24462598
- Grin1 (glutamate receptor, ionotropic, NMDA1 (zeta 1)): PMID 19144849
- Atp1b1 (ATPase, Na+/K+ transporting, beta 1 polypeptide): PMID 23048038
- Fmr1 (fragile X messenger ribonucleoprotein 1): PMID 11058604, 18782566
- Hmox1 (heme oxygenase 1): PMID 18210237
- Fcgr3 (Fc receptor, IgG, low affinity III): PMID 9580677
- Kif17 (kinesin family member 17): PMID 21172391
- Tfam (transcription factor A, mitochondrial): PMID 25615794
- Cox4i1 (cytochrome c oxidase subunit 4I1): PMID 19144849
- Sirt6 (sirtuin 6): PMID 20816089
- Grin2b (glutamate receptor, ionotropic, NMDA2B (epsilon 2)): PMID 19144849
- Ide (insulin degrading enzyme): PMID 22870279

Repressed targets (1):
- Atp1a1 (ATPase, Na+/K+ transporting, alpha 1 polypeptide): PMID 23048038

Targets, direction not stated (6):
- Gria2 (glutamate receptor, ionotropic, AMPA2 (alpha 2)): PMID 19166514
- Nos1 (nitric oxide synthase 1, neuronal): PMID 19615412
- Sdha (succinate dehydrogenase complex, subunit A, flavoprotein (Fp)): PMID 9492280
- Pvr (poliovirus receptor): PMID 10777530
- Sp7 (Sp7 transcription factor 7): PMID 17510056
- Nr3c1 (nuclear receptor subfamily 3, group C, member 1): PMID 22491064

Transcription factor: Nrf1 (nuclear respiratory factor 1)
